Reaction: undecaprenyl-diphospho-N-acetylmuramoyl-(N-acetylglucosamine)-L-alanyl-gamma-D-glutamyl-L-lysyl-D-alanyl-D-alanine:L-glutamine amido-ligase (ADP-forming)
KEGG reaction R08855

## Equation
Undecaprenyl-diphospho-N-acetylmuramoyl-(N-acetylglucosamine)-L-alanyl-gamma-D-glutamyl-L-lysyl-D-alanyl-D-alanine + L-Glutamine + ATP + H2O <=> Undecaprenyl-diphospho-N-acetylmuramoyl-(N-acetylglucosamine)-L-alanyl-D-isoglutaminyl-L-lysyl-D-alanyl-D-alanine + L-Glutamate + ADP + Orthophosphate

## Compounds
H2O (C00001, H2O)
ATP (C00002, C10H16N5O13P3)
ADP (C00008, C10H15N5O10P2)
Orthophosphate (C00009, H3PO4)
L-Glutamate (C00025, C5H9NO4)
L-Glutamine (C00064, C5H10N2O3)
Undecaprenyl-diphospho-N-acetylmuramoyl-(N-acetylglucosamine)-L-alanyl-gamma-D-glutamyl-L-lysyl-D-alanyl-D-alanine (C05893, C94H156N8O26P2)
Undecaprenyl-diphospho-N-acetylmuramoyl-(N-acetylglucosamine)-L-alanyl-D-isoglutaminyl-L-lysyl-D-alanyl-D-alanine (C05894, C94H157N9O25P2)

## Substrate-product pairs
ATP / ADP (RC00002)
L-Glutamate / L-Glutamine (RC00010)
Undecaprenyl-diphospho-N-acetylmuramoyl-(N-acetylglucosamine)-L-alanyl-gamma-D-glutamyl-L-lysyl-D-alanyl-D-alanine / Undecaprenyl-diphospho-N-acetylmuramoyl-(N-acetylglucosamine)-L-alanyl-D-isoglutaminyl-L-lysyl-D-alanyl-D-alanine (RC00358)

## Enzymes
(EC 6.3.5.-)

## Comment
NH3 can act instead of L-glutamine (see R05030)
